EC 1.17.4.4: vitamin-K-epoxide reductase (warfarin-sensitive) (BRENDA) (part 3 of 7)

Inhibitors (-) (continued):
- warfarin (traps human vitamin K epoxide reductase in an intermediate state during electron transfer); Homo sapiens [Shen 2017]
- warfarin (warfarin inhibits androgen receptor activity (an important driver of prostate cancer development and progression) by inhibiting vitamin K epoxide reductase); Homo sapiens, Mus musculus [Tew 2017]
- warfarin (warfarin reversibly inhibits VKOR by competing with vitamin K, inhibition mechanism, overview. Warfarin-resistant VKOR mutations identified in patients significantly decrease warfarin's binding affinity, but have only a minor effect on vitamin K binding. A T-shaped stacking interaction between warfarin and tyrosine residue 139, within the proposed TY139A warfarin-binding motif, is observed. Furthermore, a reversible dynamic warfarin-binding pocket opening and conformational changes are observed when warfarin binds to VKOR. Several residues (Y25, A26, and Y139) are found essential for warfarin binding to VKOR. Molecular dynamics simulations and in vivo assays. No direct interaction between warfarin and the experimentally supported TY139A warfarin-binding motif is observed. Dynamic nature of warfarin binding to the 3-TM human VKOR structure. Dynamic binding pocket opening when warfarin binds to VKOR. The phenyl ring of Y139 is essential for stabilizing warfarin binding, Y25 and A26 interact with Y139 to stabilize warfarin binding in VKOR); Homo sapiens [Wu 2018]

Ki:
- VKORC1 kinetic model and derivation of the IC50-Ki transformation, overview; Homo sapiens [Bevans 2013]
- inhibition kinetics; Rattus norvegicus, Mus musculus, Mus musculus domesticus [Lasseur 2005, Lasseur 2006]
- 0.000016 mM for warfarin (enzyme hVKOR, microsomal hVKOR not subjected to detergent solubilization, endoplasmic reticulum-enriched microsomes, in presence of glutahione with substrate KO, pH and temperature not specified in the publication); Homo sapiens [Li 2020]
- 0.000027 mM for warfarin (enzyme TrVKORL, pH and temperature not specified in the publication); Takifugu rubripes [Li 2020]
- 0.00003 mM for Difenacoum (wild-typpe enzyme, pH 7.4, 37°C); Homo sapiens [Matagrin 2013]
- 0.00004 mM for brodifacoum (wild-type, pH 7.4, 30°C); Rattus norvegicus [Lasseur 2007]
- 0.00005 mM for difethialone (pH 7.4, 37°C, recombinant enzyme mutants Y139F, and L128Q); Rattus norvegicus [Hodroge 2011]
- 0.00006 mM for brodifacoum (pH 7.4, 37°C, recombinant mutant Y139S enzyme); Rattus norvegicus [Hodroge 2011]
- 0.00007 mM for brodifacoum (pH 7.4, 37°C, recombinant mutant Y139F enzyme); Rattus norvegicus [Hodroge 2011]
- 0.00007 mM for Difenacoum (mutant L128Q, pH 7.4, 37°C); Homo sapiens [Matagrin 2013]
- 0.00007 mM for Difenacoum (pH 7.4, 37°C, recombinant mutant L128Q enzyme); Rattus norvegicus [Hodroge 2011]
- 0.00007 mM for Difenacoum (wild-type, pH 7.4, 30°C); Rattus norvegicus [Lasseur 2007]
- 0.00007 mM for diphacinone (wild-type, pH 7.4, 30°C); Rattus norvegicus [Lasseur 2007]
- 0.00008 mM for brodifacoum (pH 7.4, 37°C, recombinant mutant L128Q enzyme); Rattus norvegicus [Hodroge 2011]
- 0.00008 mM for chlorophacinone (wild-type, pH 7.4, 30°C); Rattus norvegicus [Lasseur 2007]
- 0.00009 mM for brodifacoum (mutant Y139F, pH 7.4, 30°C); Rattus norvegicus [Lasseur 2007]
- 0.00009 mM for brodifacoum (pH 7.4, 37°C, liver microsomes from rats homozygous for Y139F); Rattus norvegicus [Hodroge 2011]
- 0.00009 mM for Difenacoum (mutant Y139S, pH 7.4, 37°C); Homo sapiens [Matagrin 2013]
- 0.00009 mM for Difenacoum (pH 7.4, 37°C, recombinant mutant Y139S enzyme); Rattus norvegicus [Hodroge 2011]
- 0.00009 mM for difethialone (pH 7.4, 37°C, liver microsomes from rats homozygous for Y139F); Rattus norvegicus [Hodroge 2011]
- 0.0001 mM for Difenacoum (mutant Y139F, pH 7.4, 37°C); Homo sapiens [Matagrin 2013]
- 0.0001 mM for Difenacoum (pH 7.4, 37°C, recombinant mutant Y139F enzyme); Rattus norvegicus [Hodroge 2011]
- 0.0001 mM for difethialone (pH 7.4, 37°C, recombinant mutant Y139C enzyme); Rattus norvegicus [Hodroge 2011]
- 0.00011 mM for brodifacoum (pH 7.4, 37°C, recombinant mutant Y139C enzyme); Rattus norvegicus [Hodroge 2011]
- 0.00011 mM for difethialone (pH 7.4, 37°C, recombinant mutant Y139S enzyme); Rattus norvegicus [Hodroge 2011]
- 0.00012 mM for coumachlor (wild-type, pH 7.4, 30°C); Rattus norvegicus [Lasseur 2007]
- 0.00013 mM for bromadiolone (wild-type, pH 7.4, 30°C); Rattus norvegicus [Lasseur 2007]
- 0.00013 mM for coumatetralyl (wild-type, pH 7.4, 30°C); Rattus norvegicus [Lasseur 2007]
- 0.00016 mM for Difenacoum (mutant Y139C, pH 7.4, 37°C); Homo sapiens [Matagrin 2013]
- 0.00016 mM for Difenacoum (pH 7.4, 37°C, recombinant mutant Y139C enzyme); Rattus norvegicus [Hodroge 2011]
- 0.00016 mM for difethialone (pH 7.4, 37°C, recombinant mutant L120Q enzyme); Rattus norvegicus [Hodroge 2011]
- 0.00018 mM for bromadiolone (pH 7.4, 37°C, recombinant mutant L128Q enzyme); Rattus norvegicus [Hodroge 2011]
- 0.00018 mM for chlorophacinone (pH 7.4, 37°C, recombinant mutant L128Q enzyme); Rattus norvegicus [Hodroge 2011]
- 0.00022 mM for brodifacoum (pH 7.4, 37°C, recombinant mutant L120Q enzyme); Rattus norvegicus [Hodroge 2011]
- 0.00026 mM for Difenacoum (mutant Y139F, pH 7.4, 30°C); Rattus norvegicus [Lasseur 2007]
- 0.00026 mM for Difenacoum (pH 7.4, 37°C, liver microsomes from rats homozygous for Y139F); Rattus norvegicus [Hodroge 2011]
- 0.00028 mM for warfarin (pH 7.4, 37°C); Rattus norvegicus [Watanabe 2010]
- 0.00049 mM for bromadiolone (pH 7.4, 37°C, recombinant mutant Y139S enzyme); Rattus norvegicus [Hodroge 2011]
- 0.0005 mM for warfarin (wild-typpe enzyme, pH 7.4, 37°C); Homo sapiens [Matagrin 2013]
- 0.00051 mM for bromadiolone (pH 7.4, 37°C, recombinant mutant L120Q enzyme); Rattus norvegicus [Hodroge 2011]
- 0.00061 mM for bromadiolone (pH 7.4, 37°C, recombinant mutant Y139C enzyme); Rattus norvegicus [Hodroge 2011]
- 0.00064 mM for warfarin (pH 7.4, 38°C); Struthio camelus [Watanabe 2010]
- 0.00069 mM for bromadiolone (pH 7.4, 37°C, recombinant mutant Y139F enzyme); Rattus norvegicus [Hodroge 2011]
- 0.00072 mM for warfarin (pH 7.4, 25°C); Rattus norvegicus [Lasseur 2005]
- 0.00072 mM for warfarin (wild-type, pH 7.4, 30°C); Rattus norvegicus [Lasseur 2007]
- 0.00089 mM for Difenacoum (mutant L120Q, pH 7.4, 37°C); Homo sapiens [Matagrin 2013]
- 0.00089 mM for Difenacoum (pH 7.4, 37°C, recombinant mutant L120Q enzyme); Rattus norvegicus [Hodroge 2011]
- 0.00091 mM for bromadiolone (mutant Y139F, pH 7.4, 30°C); Rattus norvegicus [Lasseur 2007]
- 0.00091 mM for bromadiolone (pH 7.4, 37°C, liver microsomes from rats homozygous for Y139F); Rattus norvegicus [Hodroge 2011]
- 0.0016 mM for chlorophacinone (mutant Y139F, pH 7.4, 30°C); Rattus norvegicus [Lasseur 2007]
- 0.0016 mM for chlorophacinone (pH 7.4, 37°C, recombinant mutant Y139F enzyme, and liver microsomes from rats homozygous for Y139F); Rattus norvegicus [Hodroge 2011]
- 0.0019 mM for coumachlor (mutant Y139F, pH 7.4, 30°C); Rattus norvegicus [Lasseur 2007]
- 0.002633 mM for warfarin (recombinant enzyme, pH 7.6, 30°C); Homo sapiens [Bevans 2013]
- 0.0031 mM for coumatetralyl (mutant Y139F, pH 7.4, 30°C); Rattus norvegicus [Lasseur 2007]
- 0.004 mM for warfarin (mutant L128Q, pH 7.4, 37°C); Homo sapiens [Matagrin 2013]
- 0.004 mM for warfarin (pH 7.4, 37°C, recombinant mutant L128Q enzyme); Rattus norvegicus [Hodroge 2011]
- 0.004 mM for warfarin (wild-type, pH 8.6, 30°C); Homo sapiens [Jin 2007]
- 0.0045 mM for chlorophacinone (pH 7.4, 37°C, recombinant mutant L120Q enzyme); Rattus norvegicus [Hodroge 2011]
- 0.005 mM for diphacinone (mutant Y139F, pH 7.4, 30°C); Rattus norvegicus [Lasseur 2007]
- 0.006 mM for warfarin (pH 7.4, 30°C); Mus musculus [Lasseur 2006]
- 0.0073 mM for chlorophacinone (pH 7.4, 37°C, recombinant mutant Y139C enzyme); Rattus norvegicus [Hodroge 2011]
- 0.0079 mM for chlorophacinone (pH 7.4, 37°C, recombinant mutant Y139S enzyme); Rattus norvegicus [Hodroge 2011]
- 0.0113 mM for warfarin (pH 7.4, 42°C); Gallus gallus [Watanabe 2010]
- 0.012 mM for warfarin (mutant C43A, pH 8.6, 30°C); Homo sapiens [Jin 2007]
- 0.029 mM for warfarin (mutant Y139F, pH 7.4, 30°C); Rattus norvegicus [Lasseur 2007]
- 0.029 mM for warfarin (pH 7.4, 25°C); Rattus norvegicus [Lasseur 2005]
- 0.029 mM for warfarin (pH 7.4, 37°C, liver microsomes from rats homozygous for Y139F); Rattus norvegicus [Hodroge 2011]
- 0.1 mM for warfarin (above, pH 7.4, 37°C, recombinant enzyme mutants Y139F, L120Q, Y139C, Y139F, and Y139S); Rattus norvegicus [Hodroge 2011]

IC50:
- IC50 values for warfarin determined by different assay methods, overview; Homo sapiens [Fregin 2013]
- 0.0000059 mM for warfarin (with wild-type enzyme, pH and temperature not specified in the publication); Homo sapiens [Chen 2021]
- 0.0000247 mM for warfarin (pH and temperature not specified in the publication); Homo sapiens [Fregin 2013]
- 0.0000247 mM for warfarin (wild-type enzyme, pH and temperature not specified in the publication); Homo sapiens [Czogalla 2013]
- 0.00004 mM for warfarin (enzyme hVKORL in LMNG medium in presence of glutahione with substrate K, pH and temperature not specified in the publication); Homo sapiens [Li 2020]
- 0.00005 mM for difethialone (mutant Y137F, pH 7.4, 37°C); Rattus norvegicus [Hodroge 2011]
- 0.000062 mM for warfarin (mutant enzyme L27V, pH and temperature not specified in the publication); Homo sapiens [Czogalla 2013]
- 0.000069 mM for warfarin (mutant enzyme V66G, pH and temperature not specified in the publication); Homo sapiens [Czogalla 2013]
- 0.00007 mM for brodifacoum (mutant Y137F, pH 7.4, 37°C); Rattus norvegicus [Hodroge 2011]
- 0.00007 mM for warfarin (IC50: 0.00007 mM); Bos taurus, Homo sapiens, Rattus norvegicus [Wilson 2003, Wallin 2004]
- 0.000072 mM for warfarin (mutant enzyme H28Q, pH and temperature not specified in the publication); Homo sapiens [Czogalla 2013]
- 0.000074 mM for warfarin (mutant enzyme A26T, pH and temperature not specified in the publication); Homo sapiens [Czogalla 2013]
- 0.000078 mM for warfarin (mutant enzyme D36G, pH and temperature not specified in the publication); Homo sapiens [Czogalla 2013]
- 0.000085 mM for warfarin (mutant enzyme R58G, pH and temperature not specified in the publication); Homo sapiens [Czogalla 2013]
- 0.00009 mM for brodifacoum (wild-type enzyme, pH 7.4, 37°C); Rattus norvegicus [Hodroge 2011]
- 0.00009 mM for difethialone (wild-type enzyme, pH 7.4, 37°C); Rattus norvegicus [Hodroge 2011]
- 0.000093 mM for warfarin (mutant enzyme D36Y, pH and temperature not specified in the publication); Homo sapiens [Czogalla 2013]
- 0.000096 mM for warfarin (mutant enzyme N77Y, pH and temperature not specified in the publication); Homo sapiens [Czogalla 2013]
- 0.000097 mM for warfarin (enzyme TrVKORL, pH and temperature not specified in the publication); Takifugu rubripes [Li 2020]
- 0.0001 mM for Difenacoum (mutant Y137F, pH 7.4, 37°C); Rattus norvegicus [Hodroge 2011]
- 0.0001 mM for warfarin (enzyme hVKORL in LMNG medium in presence of glutahione with substrate KO, pH and temperature not specified in the publication); Homo sapiens [Li 2020]
- 0.000112 mM for warfarin (mutant enzyme V54L, pH and temperature not specified in the publication); Homo sapiens [Czogalla 2013]
- 0.00012 mM for warfarin (IC50: 0.00012 mM, only one sample measured); Sus scrofa [Wilson 2003]
- 0.00012 mM for warfarin (enzyme hVKORL in presence of glutahione with substrate KO, pH and temperature not specified in the publication); Homo sapiens [Li 2020]
- 0.000127 mM for warfarin (mutant enzyme G71A, pH and temperature not specified in the publication); Homo sapiens [Czogalla 2013]
- 0.00013 mM for warfarin (enzyme hVKOR, microsomal hVKOR not subjected to detergent solubilization, endoplasmic reticulum-enriched microsomes, in presence of glutahione with substrate KO, pH and temperature not specified in the publication); Homo sapiens [Li 2020]
- 0.000131 mM for warfarin (mutant enzyme N77S, pH and temperature not specified in the publication); Homo sapiens [Czogalla 2013]
- 0.000134 mM for warfarin (mutant enzyme V66M, pH and temperature not specified in the publication); Homo sapiens [Czogalla 2013]
- 0.000136 mM for warfarin (mutant V129L, pH and temperature not specified in the publication); Homo sapiens [Fregin 2013]
- 0.000136 mM for warfarin (mutant enzyme V29L, pH and temperature not specified in the publication); Homo sapiens [Czogalla 2013]
- 0.00014 mM for warfarin (mutant enzyme S53W, pH and temperature not specified in the publication); Homo sapiens [Czogalla 2013]
- 0.000152 mM for warfarin (mutant V145A, pH and temperature not specified in the publication); Homo sapiens [Fregin 2013]
- 0.000152 mM for warfarin (mutant enzyme V45A, pH and temperature not specified in the publication); Homo sapiens [Czogalla 2013]
- 0.000167 mM for warfarin (mutant enzyme S56F, pH and temperature not specified in the publication); Homo sapiens [Czogalla 2013]
- 0.00017 mM for warfarin (IC50: 0.00017 mM); Mus musculus [Wilson 2003]
- 0.00018 mM for warfarin (IC50: 0.00018 mM, only one sample measured); Homo sapiens [Wilson 2003]
- 0.000182 mM for warfarin (mutant enzyme S52L, pH and temperature not specified in the publication); Homo sapiens [Czogalla 2013]
- 0.000188 mM for warfarin (mutant enzyme W59C, pH and temperature not specified in the publication); Homo sapiens [Czogalla 2013]
- 0.000209 mM for warfarin (mutant enzyme I123N, pH and temperature not specified in the publication); Homo sapiens [Czogalla 2013]
- 0.000238 mM for warfarin (enzyme hVKORL, pH and temperature not specified in the publication); Homo sapiens [Li 2020]
- 0.000249 mM for 2-[(cycloocta-1,3,5,7-tetraen-1-yl)methyl]-3-methylnaphthalene-1,4-dione (i.e. VK-K-COT, with F55A mutant enzyme, pH and temperature not specified in the publication); Homo sapiens [Chen 2021]
- 0.00025 mM for warfarin (enzyme hVKORL in presence of glutahione with substrate K, pH and temperature not specified in the publication); Homo sapiens [Li 2020]
- 0.000255 mM for warfarin (enzyme TrVKORL in presence of glutathione, GSH, pH and temperature not specified in the publication); Takifugu rubripes [Li 2020]
- 0.00026 mM for Difenacoum (wild-type enzyme, pH 7.4, 37°C); Rattus norvegicus [Hodroge 2011]
- 0.00036 mM for warfarin (with A26P mutant enzyme, pH and temperature not specified in the publication); Homo sapiens [Chen 2021]
- 0.000416 mM for warfarin (with L128R mutant enzyme, pH and temperature not specified in the publication); Homo sapiens [Chen 2021]
- 0.000433 mM for warfarin (mutant enzyme W59R, pH and temperature not specified in the publication); Homo sapiens [Czogalla 2013]
- 0.000487 mM for 2-[(cycloocta-1,3,5,7-tetraen-1-yl)methyl]-3-methylnaphthalene-1,4-dione (i.e. VK-K-COT, with A26P mutant enzyme, pH and temperature not specified in the publication); Homo sapiens [Chen 2021]
- 0.000498 mM for warfarin (with W59R mutant enzyme, pH and temperature not specified in the publication); Homo sapiens [Chen 2021]
- 0.000575 mM for 2-[(cycloocta-1,3,5,7-tetraen-1-yl)methyl]-3-methylnaphthalene-1,4-dione (i.e. VK-K-COT, with L128R mutant enzyme, pH and temperature not specified in the publication); Homo sapiens [Chen 2021]
- 0.00061 mM for bromadiolone (mutant Y137F, pH 7.4, 37°C); Rattus norvegicus [Hodroge 2011]
- 0.000615 mM for 2-[(cycloocta-1,3,5,7-tetraen-1-yl)methyl]-3-methylnaphthalene-1,4-dione (i.e. VK-K-COT, with W59R mutant enzyme, pH and temperature not specified in the publication); Homo sapiens [Chen 2021]
- 0.000616 mM for 2-[(cycloocta-1,3,5,7-tetraen-1-yl)methyl]-3-methylnaphthalene-1,4-dione (i.e. VK-K-COT, with wild-type enzyme, pH and temperature not specified in the publication); Homo sapiens [Chen 2021]
- 0.000633 mM for warfarin (with Y139F mutant enzyme, pH and temperature not specified in the publication); Homo sapiens [Chen 2021]
- 0.000658 mM for 2-[(cycloocta-1,3,5,7-tetraen-1-yl)methyl]-3-methylnaphthalene-1,4-dione (i.e. VK-K-COT, with Y139F mutant enzyme, pH and temperature not specified in the publication); Homo sapiens [Chen 2021]
- 0.00067 mM for tecarfarin (in 250 mM potassium phosphate, 500 mM potassium chloride, 20% (v/v) glycerol and 0.75% (w/v) CHAPS at pH 7.85 and 25°C); Homo sapiens [Choppin 2009]
- 0.00084 mM for warfarin (in 250 mM potassium phosphate, 500 mM potassium chloride, 20% (v/v) glycerol and 0.75% (w/v) CHAPS at pH 7.85 and 25°C); Homo sapiens [Choppin 2009]
- 0.00091 mM for bromadiolone (wild-type enzyme, pH 7.4, 37°C); Rattus norvegicus [Hodroge 2011]
- 0.00099 mM for warfarin (at DTT concentration of over 1 mM, pH 7.6, 30°C); Homo sapiens [Bevans 2013]
- 0.001224 mM for warfarin (mutant enzyme A26P, pH and temperature not specified in the publication); Homo sapiens [Czogalla 2013]
- 0.001226 mM for warfarin (mutant L128R, pH and temperature not specified in the publication); Homo sapiens [Fregin 2013]
- 0.001226 mM for warfarin (mutant enzyme L128R, pH and temperature not specified in the publication); Homo sapiens [Czogalla 2013]
- 0.0016 mM for chlorophacinone (wild-type enzyme and mutant Y137F, pH 7.4, 37°C); Rattus norvegicus [Hodroge 2011]
- 0.001858 mM for warfarin (mutant enzyme W59L, pH and temperature not specified in the publication); Homo sapiens [Czogalla 2013]
- 0.00246 mM for warfarin (with F55A mutant enzyme, pH and temperature not specified in the publication); Homo sapiens [Chen 2021]
- 0.00617 mM for warfarin (at DTT concentration of 0.1123 mM, pH 7.6, 30°C); Homo sapiens [Bevans 2013]
- 0.02363 mM for warfarin (at DTT concentration of 0.000296 mM, pH 7.6, 30°C); Homo sapiens [Bevans 2013]
- 0.029 mM for warfarin (wild-type enzyme, pH 7.4, 37°C); Rattus norvegicus [Hodroge 2011]
- 0.1 mM for warfarin (above, mutant Y137F, pH 7.4, 37°C); Rattus norvegicus [Hodroge 2011]
- 0.27 mM for ATI-5900 (in 250 mM potassium phosphate, 500 mM potassium chloride, 20% (v/v) glycerol and 0.75% (w/v) CHAPS at pH 7.85 and 25°C); Homo sapiens [Choppin 2009]

KM:
- VKORC1 kinetic modeling, overview; Homo sapiens [Bevans 2013]
- detailed thermodynamics, overview; Homo sapiens [Deerfield 2006]
- kinetics; Rattus norvegicus, Mus musculus, Mus musculus domesticus [Lasseur 2005, Lasseur 2006]
- reduction of vitamin K epoxide to vitamin K, Michaelis-Menten model, recombinant wild-type enzyme; Rattus norvegicus [Hodroge 2011]
- vitamin K 2,3-epoxid reduction kinetics, Michaelis-Menten model, overview; Rattus norvegicus [Hodroge 2011]
- 0.00042 mM for dithiothreitol; Rattus norvegicus [Begent 2001]
- 0.0013 mM for vitamin K 2,3-epoxide; Rattus norvegicus [Begent 2001]
- 0.0016 mM for vitamin K 2,3-epoxide (in the presence of 0.0017 mM R,S-warfarin); Rattus norvegicus [Begent 2001]
- 0.00212 mM for dithiothreitol (in the presence of 0.0017 mM R,S-warfarin); Rattus norvegicus [Begent 2001]
- 0.00241 mM for vitamin K1 2,3-epoxide (37°C); Ovis aries, Equus caballus [Wilson 2003]
- 0.00309 mM for vitamin K1 2,3-epoxide (37°C, only one sample measured); Homo sapiens [Wilson 2003]
- 0.0032 mM for vitamin K1 2,3-epoxide (37°C, only one sample measured); Sus scrofa [Wilson 2003]
- 0.0036 mM for vitamin K1 2,3-epoxide (37°C); Canis lupus familiaris [Wilson 2003]
- 0.004 mM for vitamin K 2,3-epoxide; Rattus norvegicus [Hildebrandt 1984]
- 0.00416 mM for vitamin K1 2,3-epoxide (37°C); Mus musculus [Wilson 2003]
- 0.00425 mM for 2,3-epoxy-2,3-dihydro-2-methyl-3-phytyl-1,4-naphthoquinone (37°C); Homo sapiens, Rattus norvegicus [Wallin 2004]
- 0.00425 mM for vitamin K1 2,3-epoxide (37°C); Bos taurus [Wilson 2003]
- 0.0052 mM for vitamin K 2,3-epoxide; Rattus norvegicus [Wallin 2001]
- 0.00646 mM for vitamin K1 2,3-epoxide (37°C); Bos taurus [Wilson 2003]
- 0.0072 mM for 2,3-epoxy-2,3-dihydro-2-methyl-3-phytyl-1,4-naphthoquinone (pH 7.4, 37°C, wild-type enzyme); Homo sapiens [Matagrin 2013]
- 0.0072 mM for 2-methyl-3-phytyl-1,4-naphthoquinone (recombinant wild-type enzyme in recombinant Pichia pastoris membranes, pH 7.4, 37°C); Rattus norvegicus [Hodroge 2011]
- 0.0084 mM for 2-methyl-3-phytyl-1,4-naphthoquinone (native enzyme in membranes, pH 7.4, 37°C); Rattus norvegicus [Hodroge 2011]
- 0.012 mM for 2,3-epoxy-2,3-dihydro-2-methyl-3-phytyl-1,4-naphthoquinone (pH 7.4, 37°C, mutant L128Q); Homo sapiens [Matagrin 2013]
- 0.013 mM for 2,3-epoxy-2,3-dihydro-2-methyl-3-phytyl-1,4-naphthoquinone (pH 7.4, 37°C, mutant Y139S); Homo sapiens [Matagrin 2013]
- 0.0178 mM for 2,3-Epoxyphylloquinone (pH 7.4, 37°C, recombinant mutant Y139F enzyme); Rattus norvegicus [Hodroge 2011]
- 0.0178 mM for 2-methyl-3-phytyl-1,4-naphthoquinone (mutant Y137F, pH 7.4, 37°C); Rattus norvegicus [Hodroge 2011]
- 0.018 mM for 2,3-epoxy-2,3-dihydro-2-methyl-3-phytyl-1,4-naphthoquinone (pH 7.4, 37°C, mutant Y139F); Homo sapiens [Matagrin 2013]
- 0.0195 mM for 2,3-epoxy-2,3-dihydro-2-methyl-3-phytyl-1,4-naphthoquinone (pH 7.4, 25°C); Rattus norvegicus [Lasseur 2005]
- 0.0195 mM for 2,3-Epoxyphylloquinone (pH 7.4, 37°C, liver microsomes from rats homozygous for Y139F); Rattus norvegicus [Hodroge 2011]
- 0.0195 mM for 2-methyl-3-phytyl-1,4-naphthoquinone (wild-type enzyme, pH 7.4, 37°C); Rattus norvegicus [Hodroge 2011]
- 0.025 mM for 2,3-epoxy-2,3-dihydro-2-methyl-3-phytyl-1,4-naphthoquinone (pH 7.4, 37°C, mutant L120Q); Homo sapiens [Matagrin 2013]
- 0.0577 mM for 2,3-epoxy-2,3-dihydro-2-methyl-3-phytyl-1,4-naphthoquinone (pH 7.4, 25°C); Rattus norvegicus [Lasseur 2005]
- 0.06 mM for 2,3-epoxy-2,3-dihydro-2-methyl-3-phytyl-1,4-naphthoquinone (pH 7.4, 37°C, mutant Y139C); Homo sapiens [Matagrin 2013]
- 0.065 mM for styrene 1',2'-oxide; Rattus norvegicus [Guenthner 1998]
- 0.16 mM for dithiothreitol; Rattus norvegicus [Hildebrandt 1984]
- 0.1658 mM for 2,3-epoxy-2,3-dihydro-2-methyl-3-phytyl-1,4-naphthoquinone (pH 7.4, 37°C); Gallus gallus [Watanabe 2010]
- 0.1761 mM for 2,3-epoxy-2,3-dihydro-2-methyl-3-phytyl-1,4-naphthoquinone (pH 7.4, 37°C); Rattus norvegicus [Watanabe 2010]
- 0.1875 mM for 2,3-epoxy-2,3-dihydro-2-methyl-3-phytyl-1,4-naphthoquinone (pH 7.4, 37°C); Struthio camelus [Watanabe 2010]
- 0.805 mM for allylbenzene 2',3'-oxide; Rattus norvegicus [Guenthner 1998]

kcat:
- 0.0072 s-1 for 2,3-epoxy-2,3-dihydro-2-methyl-3-phytyl-1,4-naphthoquinone (pH 7.4, 37°C, wild-type enzyme); Homo sapiens [Matagrin 2013]
- 0.012 s-1 for 2,3-epoxy-2,3-dihydro-2-methyl-3-phytyl-1,4-naphthoquinone (pH 7.4, 37°C, mutant L128Q); Homo sapiens [Matagrin 2013]
- 0.013 s-1 for 2,3-epoxy-2,3-dihydro-2-methyl-3-phytyl-1,4-naphthoquinone (pH 7.4, 37°C, mutant Y139S); Homo sapiens [Matagrin 2013]
- 0.018 s-1 for 2,3-epoxy-2,3-dihydro-2-methyl-3-phytyl-1,4-naphthoquinone (pH 7.4, 37°C, mutant Y139F); Homo sapiens [Matagrin 2013]
- 0.025 s-1 for 2,3-epoxy-2,3-dihydro-2-methyl-3-phytyl-1,4-naphthoquinone (pH 7.4, 37°C, mutant L120Q); Homo sapiens [Matagrin 2013]
- 0.06 s-1 for 2,3-epoxy-2,3-dihydro-2-methyl-3-phytyl-1,4-naphthoquinone (pH 7.4, 37°C, mutant Y139C); Homo sapiens [Matagrin 2013]

Specific activity:
- 0.000007 µmol/min/mg (substrate vitamin K 2,3-epoxide, in the presence of 0.0017 mM R,S-warfarin); Rattus norvegicus [Begent 2001]
- 0.000009 µmol/min/mg (thioredoxin of bovine thymus); Bos taurus [Soute 1992]
- 0.0000097 µmol/min/mg (thioredoxin from bovine thymus as cofactor, enzyme activity in salt washed detergent-solubilized microsomes); Bos taurus [Soute 1992]
- 0.0000136 µmol/min/mg (thioredoxin from Escherichia coli as cofactor, enzyme activity in salt washed detergent-solubilized microsomes); Bos taurus [Soute 1992]
- 0.000017 µmol/min/mg (substrate vitamin K 2,3-epoxide); Rattus norvegicus [Begent 2001]
- 0.0000256 µmol/min/mg (cofactor DTT, enzyme activity in salt washed detergent-solubilized microsomes); Bos taurus [Soute 1992]
- 0.0000498 µmol/min/mg (thioredoxin and protein disulfide-isomerase from bovine thymus as cofactors, enzyme activity in salt washed detergent-solubilized microsomes); Bos taurus [Soute 1992]
- 0.000057 µmol/min/mg (thioredoxin and protein disulfide-isomerase from Escherichia coli as cofactors, enzyme activity in salt washed detergent-solubilized microsomes); Bos taurus [Soute 1992]
- 0.00008 µmol/min/mg (substrate dithiothreitol); Rattus norvegicus [Begent 2001]
- 0.000137 µmol/min/mg; Rattus norvegicus [Begent 2001]
- 0.00061 µmol/min/mg (normal and warfarin-resistant rats); Rattus norvegicus [Wallin 2001]
- 0.00099 µmol/min/mg (substrate dithiothreitol, in the presence of 0.0017 mM R,S-warfarin); Rattus norvegicus [Begent 2001]
- 0.0167 µmol/min/mg; Rattus norvegicus [Wallin 1997, Guenthner 1998]
- 0.108 µmol/min/mg (substrate styrene 1',2'-oxide); Rattus norvegicus [Guenthner 1998]
- 0.718 µmol/min/mg (substrate allylbenzene 2',3'-oxide); Rattus norvegicus [Guenthner 1998]

Function:
- VKORC1 enzymatic site structure and function analysis, molecular modeling. Residues F55, N80, and F83 are crucial for vitamin K epoxide binding. Residues F55, N80, and F83 appear to act in a concerted manner to keep vitamin K epoxide close to the C135 catalytic residue. Residues F55 and N80 prevent naphthoquinone head rotation away from the active site, assisted by residue F83 that prevents vitamin K from sliding outside the enzymatic pocket, through hydrophobic tail stabilization. Molecular docking and dynamics of VKORC1-vitamin epoxide K and VKORC1-warfarin complexes, molecular simulations, overview. Substrate binding structure analysis; Homo sapiens [Chatron 2020]
- VKORC1 function is measured in vitro using a dithiothreitol-driven vitamin K 2,3-epoxide reductase assay. Warfarin inhibits wild-type VKORC1 function by the DTT-VKOR assay. However, VKORC1 variants with warfarin resistance-associated missense mutations often show low VKOR activities and warfarin sensitivity instead of resistance. Development and evaluation of a cell culture-based, indirect VKOR assay accurately reports warfarin sensitivity or resistance for wild-type and variant VKORC1 proteins; Homo sapiens [Fregin 2013]
- VKORC1 function is measured in vitro using a dithiothreitol-driven vitamin K 2,3-epoxide reductase assay. Warfarin inhibits wild-type VKORC1 function by the DTTVKOR assay. However, VKORC1 variants with warfarin resistance-associated missense mutations often show low VKOR activities and warfarin sensitivity instead of resistance. Development and evaluation of a cell culture-based, indirect VKOR assay accurately reports warfarin sensitivity or resistance for wild-type and variant VKORC1 proteins; Homo sapiens [Fregin 2013]
- compounds target blood coagulation by inhibiting the vitamin K epoxide reductase (VKORC1), which catalyzes the reduction of vitamin K 2,3-epoxide to vitamin K; Rattus norvegicus [Hodroge 2011]
- conserved loop cysteines in VKOR are not required for active site regeneration after each cycle of oxidation; Homo sapiens [Tie 2013]
- cysteines 132 and 135 comprise a C132XXC135 active site redox center of VKOR, the C132XXC135 redox motif is VKOR's active site; Homo sapiens [Wu 2018]
- membrane topology models for human VKOR, overview; Homo sapiens [Tie 2012]
- phylogenetic characterization of VKOR family proteins. A chronology for the evolution of the five extant VKOR clades is suggested; Homo sapiens [Bevans 2015]
- role for Cys43 and Cys51 in catalysis with a relay mechanism in which a redox protein transfers electrons to these loop residues, which in turn reduce the membrane-embedded Cys132-Cys135 disulfide bond to activate VKOR; Homo sapiens [Rishavy 2011]
- structure-function relationship, the CXXC redox center active site (hVKOR Cys132 and Cys135) is located in the final transmembrane helix near the endoplasmic reticulum lumen/periplasmic side of the membrane, overview; Homo sapiens [Van Horn 2013]
- the conserved loop cysteines of VKORC1L1, but not VKORC1, are involved in active site regeneration through an intra-molecular pathway. The different structures and reaction mechanisms of VKORC1L1 and VKORC1 may imply that these two enzymes have different physiological functions; Homo sapiens [Tie 2014]
- evolution (clear difference in VKOR activity and Ki for warfarin among bird species); Gallus gallus, Anas platyrhynchos, Struthio camelus, Bubo scandiacus, Bubo virginianus [Watanabe 2010]
- evolution (the enzyme belongs to the thiol-disulfide oxidoreductases. VKORL1, EC 1.1.4.2, is more highly conserved among vertebrates than its evolutionary relative VKOR, EC 1.1.4.1. The human paralogous proteins are 42% identical with 60% similarity); Homo sapiens [Van Horn 2013]
- evolution (vitamin K epoxide reductases (VKOR) represent a large family of intramembrane thiol oxidoreductases. These enzymes catalyze disulfide-bond formation in bacteria, archaea, and plants to facilitate the oxidative folding of many proteins. In vertebrates, however, the major function of VKOR changes to support blood coagulation through the vitamin K cycle); Xenopus tropicalis, Homo sapiens, Takifugu rubripes [Li 2020]
- identification of the functional states of human Vitamin K epoxide reductase from molecular dynamics simulations; Homo sapiens [Chatron 2017]
- malfunction (depletion of the protein disulfide formation activity of the enzyme in the endoplasmic reticulum results in cell death. Knockdown of the enzyme results in no detectable increase in expression of the ER Hsp70 chaperone BiP nor evidence of Xbp-1 splicing when measured on the final day of knockdown, indicating that an unfolded protein response is not being induced); Homo sapiens [Rutkevich 2012]
- malfunction (some naturally occuring mutations of the enzyme, e.g. at residues mutations at Leu120, Leu128 and Tyr139, confer resistance against anti-coagulants, sodium warfarin, difenacoum and brodifacoum, to rats); Rattus norvegicus [Hodroge 2011]

References:
[Soute 1992] Soute, B.M.; Groenen-van Dooren, M.M.; Holmgren, A.; Lundström, J.; Vermeer, C. Stimulation of the dithiol-dependent reductases in the vitamin K cycle by the thioredoxin system. Strong synergistic effects with protein disulphide-isomerase (1992), Biochem. J., 281, 255-259.
[Wallin 1997] Wallin, R.; Guenthner, T.M. Purification of warfarin-sensitive vitamin K epoxide reductase (1997), Methods Enzymol., 282, 396-408.
[Guenthner 1998] Guenthner, T.M.; Cai, D.; Wallin, R. Co-purification of microsomal epoxide hydrolase with the warfarin-sensitive vitamin K cycle (1998), Biochem. Pharmacol., 55, 169-175.
[Begent 2001] Begent, L.A.; Hill, A.P.; Steventon, G.B.; Hutt, A.J.; Pallister, C.J.; Cowell, D.C. Characterization and purification of the vitamin K1 2,3 epoxide reductase system from rat liver (2001), J. Pharm. Pharmacol., 53, 481-486.
[Hildebrandt 1984] Hildebrandt, E.F.; Preusch.P.C.; Patterson, J.L.; Suttie, J.W. Solubilization and characterization of vitamin K epoxide reductase from normal and warfarin-resistant rat liver microsomes (1984), Arch. Biochem. Biophys., 228, 480-492.
[Wallin 2001] Wallin, R.; Hutson, S.M.; Cain, D.; Sweatt, a.; Sane, D.C. A molecular mechanism for genetic warfarin resistance in the rat (2001), FASEB J., 15, 2542-2544.
[Wilson 2003] Wilson, C.R.; Sauer, J.M.; Carlson, G.P.; Wallin, R.; Ward, M.P.; Hooser, S.B. Species comparison of vitamin K1 2,3-epoxide reductase activity in vitro: kinetics and warfarin inhibition (2003), Toxicology, 189, 191-198.
[Wallin 2004] Wallin, R.; Hutson, S.M. Warfarin and the vitamin K-dependent gamma-carboxylation system (2004), Trends Mol. Med., 10, 299-302.
[Deerfield 2006] Deerfield, D.I.; Davis, C.H.; Wymore, T.; Stafford, D.W.; Pedersen, L.G. Quantum chemical study of the mechanism of action of vitamin K epoxide reductase (VKOR) (2006), Int. J. Quantum Chem., 106, 2944-2952.
[Lasseur 2005] Lasseur, R.; Longin-Sauvageon, C.; Videmann, B.; Billeret, M.; Berny, P.; Benoit, E. Warfarin resistance in a french strain of rats (2005), J. Biochem. Mol. Toxicol., 19, 379-385.
[Lasseur 2006] Lasseur, R.; Grandemange, A.; Longin-Sauvageon, C.; Berny, P.; Benoit, E. Heterogeneity of the coumarin anticoagulant targeted vitamin K epoxide reduction system. Study of kinetic parameters in susceptible and resistant mice (Mus musculus domesticus) (2006), J. Biochem. Mol. Toxicol., 20, 221-229.
[Jin 2007] Jin, D.Y.; Tie, J.K.; Stafford, D.W. The conversion of vitamin K epoxide to vitamin K quinone and vitamin K quinone to vitamin K hydroquinone uses the same active site cysteines (2007), Biochemistry, 46, 7279-7283.
[Lasseur 2007] Lasseur, R.; Grandemange, A.; Longin-Sauvageon, C.; Berny, P.; Benoit, E. Comparison of the inhibition effect of different anticoagulants on vitamin K epoxide reductase activity from warfarin-susceptible and resistant rat (2007), Pestic. Biochem. Physiol., 88, 203-208.
[Choppin 2009] Choppin, A.; Irwin, I.; Lach, L.; McDonald, M.G.; Rettie, A.E.; Shao, L.; Becker, C.; Palme, M.P.; Paliard, X.; Bowersox, S.; Dennis, D.M.; Druzgala, P. Effect of tecarfarin, a novel vitamin K epoxide reductase inhibitor, on coagulation in beagle dogs (2009), Br. J. Pharmacol., 158, 1536-1547.
[Rishavy 2011] Rishavy, M.A.; Usubalieva, A.; Hallgren, K.W.; Berkner, K.L. Novel insight into the mechanism of the vitamin K oxidoreductase (VKOR): electron relay through Cys43 and Cys51 reduces VKOR to allow vitamin K reduction and facilitation of vitamin K-dependent protein carboxylation (2011), J. Biol. Chem., 286, 7267-7278.
[Hodroge 2011] Hodroge, A.; Longin-Sauvageon, C.; Fourel, I.; Benoit, E.; Lattard, V. Biochemical characterization of spontaneous mutants of rat VKORC1 involved in the resistance to antivitamin K anticoagulants (2011), Arch. Biochem. Biophys., 515, 14-20.
[Bevans 2013] Bevans, C.G.; Krettler, C.; Reinhart, C.; Tran, H.; Kossmann, K.; Watzka, M.; Oldenburg, J. Determination of the warfarin inhibition constant Ki for vitamin K 2,3-epoxide reductase complex subunit-1 (VKORC1) using an in vitro DTT-driven assay (2013), Biochim. Biophys. Acta, 1830, 4202-4210.
[Watanabe 2010] Watanabe, K.P.; Saengtienchai, A.; Tanaka, K.D.; Ikenaka, Y.; Ishizuka, M. Comparison of warfarin sensitivity between rat and bird species (2010), Comp. Biochem. Physiol. C, 152, 114-119.
[Van Horn 2013] Van Horn, W.D. Structural and functional insights into human vitamin K epoxide reductase and vitamin K epoxide reductase-like1 (2013), Crit. Rev. Biochem. Mol. Biol., 48, 357-372.
[Matagrin 2013] Matagrin, B.; Hodroge, A.; Montagut-Romans, A.; Andru, J.; Fourel, I.; Besse, S.; Benoit, E.; Lattard, V. New insights into the catalytic mechanism of vitamin K epoxide reductase (VKORC1) - The catalytic properties of the major mutations of rVKORC1 explain the biological cost associated to mutations (2013), FEBS Open Bio, 3, 144-150.
[Tie 2012] Tie, J.K.; Jin, D.Y.; Stafford, D.W. Human vitamin K epoxide reductase and its bacterial homologue have different membrane topologies and reaction mechanisms (2012), J. Biol. Chem., 287, 33945-33955.
[Tie 2013] Tie, J.K.; Jin, D.Y.; Tie, K.; Stafford, D.W. Evaluation of warfarin resistance using TALENs-mediated vitamin K epoxide reductase knockout HEK293 cells (2013), J. Thromb. Haemost., 11, 1556-1564.
[Fregin 2013] Fregin, A.; Czogalla, K.J.; Gansler, J.; Rost, S.; Taverna, M.; Watzka, M.; Bevans, C.G.; Mueller, C.R.; Oldenburg, J. A new cell culture-based assay quantifies vitamin K 2,3-epoxide reductase complex subunit 1 function and reveals warfarin resistance phenotypes not shown by the dithiothreitol-driven VKOR assay (2013), J. Thromb. Haemost., 11, 872-880.
[Rutkevich 2012] Rutkevich, L.A.; Williams, D.B. Vitamin K epoxide reductase contributes to protein disulfide formation and redox homeostasis within the endoplasmic reticulum (2012), Mol. Biol. Cell, 23, 2017-2027.
[Czogalla 2013] Czogalla, K.J.; Biswas, A.; Wendeln, A.C.; Westhofen, P.; Müller, C.R.; Watzka, M.; Oldenburg, J. Human VKORC1 mutations cause variable degrees of 4-hydroxycoumarin resistance and affect putative warfarin binding interfaces (2013), Blood, 122, 2743-2750 .
[Tie 2014] Tie, J.K.; Jin, D.Y.; Stafford, D.W. Conserved loop cysteines of vitamin K epoxide reductase complex subunit 1-like 1 (VKORC1L1) are involved in its active site regeneration (2014), J. Biol. Chem., 289, 9396-9407 .
[Shen 2017] Shen, G.; Cui, W.; Zhang, H.; Zhou, F.; Huang, W.; Liu, Q.; Yang, Y.; Li, S.; Bowman, G.R.; Sadler, J.E.; Gross, M.L.; Li, W. Warfarin traps human vitamin K epoxide reductase in an intermediate state during electron transfer (2017), Nat. Struct. Mol. Biol., 24, 69-76 .
[Bevans 2015] Bevans, C.G.; Krettler, C.; Reinhart, C.; Watzka, M.; Oldenburg, J. Phylogeny of the vitamin K 2,3-epoxide reductase (VKOR) family and evolutionary relationship to the disulfide bond formation protein B (DsbB) family (2015), Nutrients, 7, 6224-6249 .
[Tew 2017] Tew, B.Y.; Hong, T.B.; Otto-Duessel, M.; Elix, C.; Castro, E.; He, M.; Wu, X.; Pal, S.K.; Kalkum, M.; Jones, J.O. Vitamin K epoxide reductase regulation of androgen receptor activity (2017), Oncotarget, 8, 13818-13831 .
[Chatron 2017] Chatron, N.; Chalmond, B.; Trouve, A.; Benoit, E.; Caruel, H.; Lattard, V.; Tchertanov, L. Identification of the functional states of human Vitamin K epoxide reductase from molecular dynamics simulations (2017), RSC Adv., 7, 52071-52090 .
[Chatron 2020] Chatron, N.; Abi Khalil, R.; Benoit, E.; Lattard, V. Structural investigation of the vitamin K epoxide reductase (VKORC1) binding site with vitamin K (2020), Biochemistry, 59, 1351-1360.
[Wu 2018] Wu, S.; Chen, X.; Jin, D.Y.; Stafford, D.W.; Pedersen, L.G.; Tie, J.K. Warfarin and vitamin K epoxide reductase a molecular accounting for observed inhibition (2018), Blood, 132, 647-657.
[Li 2020] Li, S.; Liu, S.; Yang, Y.; Li, W. Characterization of warfarin inhibition kinetics requires stabilization of intramembrane vitamin K epoxide reductases (2020), J. Mol. Biol., 432, 5197-5208.
[Chen 2021] Chen, X.; Liu, Y.; Furukawa, N.; Jin, D.Y.; Paul Savage, G.; Stafford, D.W.; Suhara, Y.; Williams, C.M.; Tie, J.K. A novel vitamin K derived anticoagulant tolerant to genetic variations of vitamin K epoxide reductase (2021), J. Thromb. Haemost., 19, 689-700.